Proposed care pathway for AUD in patients with ALD with cirrhosis (transplant candidates) and liver transplant recipients
Management of alcohol use disorder in patients with cirrhosis in the setting of liver transplantation. Juan Pablo Arab, et al. Nat Rev Gastroenterol Hepatol. 2022;19(1):45-59. PMC8559139, F3

ALD, alcohol-associated liver disease; AUD, alcohol use disorder; eGFR, estimated glomerular filtration rate. *Preferred biomarker is phosphatidyl ethanol (PEth) given its ability to detect moderate to severe alcohol use up to 4 weeks prior. **FDA/EDA-approved medication for AUD. ***Topiramate should be avoided in patients with hepatic encephalopathy. This proposed algorithm has not yet been validated or tested in clinical practice, so further studies are needed to assess its broad use.
